# Zur regulon

Organism: Roseiflexus sp. RS-1
Source: RegPrecise 3
Regulator type: Transcription factor
Regulation mode: repressor
Size: 3 genes in 1 operons
Method: comparative genomics reconstruction; positions are relative to the first gene's start codon

Regulated operons:
Operon znuA-znuC-znuB
  Site: TATAAAAACGAAGTATCAATA at -124 (score 5.5)
  znuA (RoseRS_1258): Zinc ABC transporter, periplasmic-binding protein ZnuA
  znuC (RoseRS_1257): Zinc ABC transporter, ATP-binding protein ZnuC
  znuB (RoseRS_1256): Zinc ABC transporter, permease protein ZnuB

Biological process: Zinc homeostasis
Effector: Zinc ion, (Zn2+)
Regulator family: FUR
Regulator locus tag: RoseRS_1293
Regulog: Zur - Chloroflexia
